Prephenate biosynthesis in Trichoderma parareesei (Filamentous fungus)

Class: Metabolic intermediate biosynthesis

Sub-pathway: prephenate from chorismate
Step 1 of 1: Chorismate mutase, gene ARO7, UniProt A0A0S0FTT9, EC 5.4.99.5
  chorismate => prephenate [RHEA:13897] PMID:26579090
  Regulation: Each dimer has two allosteric binding sites that can bind the regulatory effectors tryptophan or tyrosine (By similarity). Can bind either one tryptophan or one tyrosine, two tryptophan or two tyrosine or one tryptophan and one tyrosine, which differentially affect the catalytic activity (By similarity). Activated by tryptophan and subject to feedback inhibition by tyrosine (By similarity). In the presence of both tryptophan and tyrosine, the enzyme is in the activated state (By similarity).
  Location: Cytoplasm
  Function: Catalyzes the Claisen rearrangement of chorismate to prephenate (PubMed:26579090). Acts at the first branch point in the aromatic amino acid pathway where it steers biosynthesis towards phenylalanine and tyrosine, and away from tryptophan (By similarity).
  Evidence for the pathway: curator inference (PMID:26579090)
